RHEA:18437: 4-(cytidine 5'-diphospho)-2-C-methyl-D-erythritol kinase (part 2 of 3)

- Ehrlichia canis (strain Jake): ispE, 4-diphosphocytidyl-2-C-methyl-D-erythritol kinase (Q3YSE4; by sequence model)
- Ehrlichia chaffeensis (strain ATCC CRL-10679 / Arkansas): ispE, 4-diphosphocytidyl-2-C-methyl-D-erythritol kinase (Q2GG78; by sequence model)
- Ehrlichia ruminantium (strain Gardel): ispE, 4-diphosphocytidyl-2-C-methyl-D-erythritol kinase (Q5FHM5; by sequence model)
- Ehrlichia ruminantium (strain Welgevonden): ispE, 4-diphosphocytidyl-2-C-methyl-D-erythritol kinase (Q5HBJ6; by sequence model)
- Ehrlichia sennetsu (strain ATCC VR-367 / Miyayama) (Neorickettsia sennetsu): ispE, 4-diphosphocytidyl-2-C-methyl-D-erythritol kinase (Q2GD50; by sequence model)
- Enterobacter sp. (strain 638): ispE, 4-diphosphocytidyl-2-C-methyl-D-erythritol kinase (A4WBC9; by sequence model)
- Enterococcus faecalis (strain ATCC 700802 / V583): ispE, 4-diphosphocytidyl-2-C-methyl-D-erythritol kinase (Q839U9; by sequence model)
- Erwinia tasmaniensis (strain DSM 17950 / CFBP 7177 / CIP 109463 / NCPPB 4357 / Et1/99): ispE, 4-diphosphocytidyl-2-C-methyl-D-erythritol kinase (B2VEI4; by sequence model)
- Erythrobacter litoralis (strain HTCC2594): ispE, 4-diphosphocytidyl-2-C-methyl-D-erythritol kinase (Q2NA15; by sequence model)
- Escherichia coli (strain 55989 / EAEC): ispE, 4-diphosphocytidyl-2-C-methyl-D-erythritol kinase (B7LGW9; by sequence model)
- Escherichia coli (strain ATCC 8739 / DSM 1576 / NBRC 3972 / NCIMB 8545 / WDCM 00012 / Crooks): ispE, 4-diphosphocytidyl-2-C-methyl-D-erythritol kinase (B1IU85; by sequence model)
- Escherichia coli (strain K12 / DH10B): ispE, 4-diphosphocytidyl-2-C-methyl-D-erythritol kinase (B1XAP9; by sequence model)
- Escherichia coli (strain K12 / MC4100 / BW2952): ispE, 4-diphosphocytidyl-2-C-methyl-D-erythritol kinase (C4ZTP9; by sequence model)
- Escherichia coli (strain SE11): ispE, 4-diphosphocytidyl-2-C-methyl-D-erythritol kinase (B6I9S3; by sequence model)
- Escherichia coli (strain SMS-3-5 / SECEC): ispE, 4-diphosphocytidyl-2-C-methyl-D-erythritol kinase (B1LH92; by sequence model)
- Escherichia coli (strain UTI89 / UPEC): ispE, 4-diphosphocytidyl-2-C-methyl-D-erythritol kinase (Q1RCN0; by sequence model)
- Escherichia coli O127:H6 (strain E2348/69 / EPEC): ispE, 4-diphosphocytidyl-2-C-methyl-D-erythritol kinase (B7UQ96; by sequence model)
- Escherichia coli O139:H28 (strain E24377A / ETEC): ispE, 4-diphosphocytidyl-2-C-methyl-D-erythritol kinase (A7ZKY2; by sequence model)
- Escherichia coli O157:H7: ispE, 4-diphosphocytidyl-2-C-methyl-D-erythritol kinase (P62616; by sequence model)
- Escherichia coli O157:H7 (strain EC4115 / EHEC): ispE, 4-diphosphocytidyl-2-C-methyl-D-erythritol kinase (B5YXM6; by sequence model)
- Escherichia coli O17:K52:H18 (strain UMN026 / ExPEC): ispE, 4-diphosphocytidyl-2-C-methyl-D-erythritol kinase (B7N419; by sequence model)
- Escherichia coli O1:K1 / APEC: ispE, 4-diphosphocytidyl-2-C-methyl-D-erythritol kinase (A1AAD5; by sequence model)
- Escherichia coli O45:K1 (strain S88 / ExPEC): ispE, 4-diphosphocytidyl-2-C-methyl-D-erythritol kinase (B7MKB0; by sequence model)
- Escherichia coli O6:H1 (strain CFT073 / ATCC 700928 / UPEC): ispE, 4-diphosphocytidyl-2-C-methyl-D-erythritol kinase (Q8FI04)
- Escherichia coli O6:K15:H31 (strain 536 / UPEC): ispE, 4-diphosphocytidyl-2-C-methyl-D-erythritol kinase (Q0TIG2; by sequence model)
- Escherichia coli O7:K1 (strain IAI39 / ExPEC): ispE, 4-diphosphocytidyl-2-C-methyl-D-erythritol kinase (B7NUX4; by sequence model)
- Escherichia coli O8 (strain IAI1): ispE, 4-diphosphocytidyl-2-C-methyl-D-erythritol kinase (B7LXC3; by sequence model)
- Escherichia coli O81 (strain ED1a): ispE, 4-diphosphocytidyl-2-C-methyl-D-erythritol kinase (B7MTZ2; by sequence model)
- Escherichia coli O9:H4 (strain HS): ispE, 4-diphosphocytidyl-2-C-methyl-D-erythritol kinase (A7ZZE4; by sequence model)
- Escherichia fergusonii (strain ATCC 35469 / DSM 13698 / CCUG 18766 / IAM 14443 / JCM 21226 / LMG 7866 / NBRC 102419 / NCTC 12128 / CDC 0568-73): ispE, 4-diphosphocytidyl-2-C-methyl-D-erythritol kinase (B7LSI2; by sequence model)
- Exiguobacterium artemiae (strain DSM 17290 / CCUG 55495 / CIP 109462 / JCM 13490 / 255-15) (Exiguobacterium sibiricum): ispE, 4-diphosphocytidyl-2-C-methyl-D-erythritol kinase (B1YGP2; by sequence model)
- Fervidobacterium nodosum (strain ATCC 35602 / DSM 5306 / Rt17-B1): ispE, 4-diphosphocytidyl-2-C-methyl-D-erythritol kinase (A7HNL5; by sequence model)
- Finegoldia magna (strain ATCC 29328 / DSM 20472 / WAL 2508) (Peptostreptococcus magnus): ispE, 4-diphosphocytidyl-2-C-methyl-D-erythritol kinase (B0S057; by sequence model)
- Francisella philomiragia subsp. philomiragia (strain ATCC 25017 / CCUG 19701 / FSC 153 / O#319-036): ispE, 4-diphosphocytidyl-2-C-methyl-D-erythritol kinase (B0TVZ0; by sequence model)
- Francisella tularensis subsp. holarctica (strain FTNF002-00 / FTA): ispE, 4-diphosphocytidyl-2-C-methyl-D-erythritol kinase (A7N9I8; by sequence model)
- Francisella tularensis subsp. holarctica (strain LVS): ispE, 4-diphosphocytidyl-2-C-methyl-D-erythritol kinase (Q2A5Q2; by sequence model)
- Francisella tularensis subsp. holarctica (strain OSU18): ispE, 4-diphosphocytidyl-2-C-methyl-D-erythritol kinase (Q0BP04; by sequence model)
- Francisella tularensis subsp. mediasiatica (strain FSC147): ispE, 4-diphosphocytidyl-2-C-methyl-D-erythritol kinase (B2SE44; by sequence model)
- Francisella tularensis subsp. novicida (strain ATCC 15482 / CCUG 33449 / U112): ispE, 4-diphosphocytidyl-2-C-methyl-D-erythritol kinase (A0Q492; by sequence model)
- Francisella tularensis subsp. tularensis (strain FSC 198): ispE, 4-diphosphocytidyl-2-C-methyl-D-erythritol kinase (Q14JH1; by sequence model)
- Francisella tularensis subsp. tularensis (strain SCHU S4 / Schu 4): ispE, 4-diphosphocytidyl-2-C-methyl-D-erythritol kinase (Q5NI19; by sequence model)
- Francisella tularensis subsp. tularensis (strain WY96-3418): ispE, 4-diphosphocytidyl-2-C-methyl-D-erythritol kinase (A4IZZ4; by sequence model)
- Fusobacterium nucleatum subsp. nucleatum (strain ATCC 25586 / DSM 15643 / BCRC 10681 / CIP 101130 / JCM 8532 / KCTC 2640 / LMG 13131 / VPI 4355): ispE, 4-diphosphocytidyl-2-C-methyl-D-erythritol kinase (Q8R6C8; by sequence model)
- Geobacillus kaustophilus (strain HTA426): ispE, 4-diphosphocytidyl-2-C-methyl-D-erythritol kinase (Q5L3V4; by sequence model)
- Geobacillus sp. (strain WCH70): ispE, 4-diphosphocytidyl-2-C-methyl-D-erythritol kinase (C5D367; by sequence model)
- Geobacillus thermodenitrificans (strain NG80-2): ispE, 4-diphosphocytidyl-2-C-methyl-D-erythritol kinase (A4IJC2; by sequence model)
- Geobacter metallireducens (strain ATCC 53774 / DSM 7210 / GS-15): ispE, 4-diphosphocytidyl-2-C-methyl-D-erythritol kinase (Q39RQ7; by sequence model)
- Geobacter sp. (strain M21): ispE, 4-diphosphocytidyl-2-C-methyl-D-erythritol kinase (C6E4K5; by sequence model)
- Geobacter sulfurreducens (strain ATCC 51573 / DSM 12127 / PCA): ispE, 4-diphosphocytidyl-2-C-methyl-D-erythritol kinase (Q74FE9; by sequence model)
- Geotalea daltonii (strain DSM 22248 / JCM 15807 / FRC-32) (Geobacter daltonii): ispE, 4-diphosphocytidyl-2-C-methyl-D-erythritol kinase (B9M5U2; by sequence model)
- Geotalea uraniireducens (strain Rf4) (Geobacter uraniireducens): ispE, 4-diphosphocytidyl-2-C-methyl-D-erythritol kinase (A5G7R8; by sequence model)
- Gloeobacter violaceus (strain ATCC 29082 / PCC 7421): ispE, 4-diphosphocytidyl-2-C-methyl-D-erythritol kinase (Q7NPF3; by sequence model)
- Gloeothece citriformis (strain PCC 7424) (Cyanothece sp. (strain PCC 7424)): ispE, 4-diphosphocytidyl-2-C-methyl-D-erythritol kinase (B7K961; by sequence model)
- Gluconacetobacter diazotrophicus (strain ATCC 49037 / DSM 5601 / CCUG 37298 / CIP 103539 / LMG 7603 / PAl5): ispE, 4-diphosphocytidyl-2-C-methyl-D-erythritol kinase (A9HAC0; by sequence model)
- Gluconobacter oxydans (strain 621H) (Gluconobacter suboxydans): ispE, 4-diphosphocytidyl-2-C-methyl-D-erythritol kinase (Q5FQP6; by sequence model)
- Granulibacter bethesdensis (strain ATCC BAA-1260 / CGDNIH1): ispE, 4-diphosphocytidyl-2-C-methyl-D-erythritol kinase (Q0BR06; by sequence model)
- Haemophilus ducreyi (strain 35000HP / ATCC 700724): ispE, 4-diphosphocytidyl-2-C-methyl-D-erythritol kinase (Q7VL54; by sequence model)
- Haemophilus influenzae (strain 86-028NP): ispE, 4-diphosphocytidyl-2-C-methyl-D-erythritol kinase (Q4QL43; by sequence model)
- Haemophilus influenzae (strain ATCC 51907 / DSM 11121 / KW20 / Rd): ispE, 4-diphosphocytidyl-2-C-methyl-D-erythritol kinase (P45271; by sequence model)
- Hahella chejuensis (strain KCTC 2396): ispE, 4-diphosphocytidyl-2-C-methyl-D-erythritol kinase (Q2SLA0; by sequence model)
- Halalkalibacterium halodurans (strain ATCC BAA-125 / DSM 18197 / FERM 7344 / JCM 9153 / C-125) (Bacillus halodurans): ispE, 4-diphosphocytidyl-2-C-methyl-D-erythritol kinase (Q9KGK0; by sequence model)
- Halorhodospira halophila (strain DSM 244 / SL1) (Ectothiorhodospira halophila (strain DSM 244 / SL1)): ispE, 4-diphosphocytidyl-2-C-methyl-D-erythritol kinase (A1WVQ4; by sequence model)
- Hamiltonella defensa subsp. Acyrthosiphon pisum (strain 5AT): ispE, 4-diphosphocytidyl-2-C-methyl-D-erythritol kinase (C4K7Z0; by sequence model)
- Helicobacter acinonychis (strain Sheeba): ispE, 4-diphosphocytidyl-2-C-methyl-D-erythritol kinase (Q17Z99; by sequence model)
- Helicobacter pylori (strain ATCC 700392 / 26695) (Campylobacter pylori): ispE, 4-diphosphocytidyl-2-C-methyl-D-erythritol kinase (O25984; by sequence model)
- Helicobacter pylori (strain HPAG1): ispE, 4-diphosphocytidyl-2-C-methyl-D-erythritol kinase (Q1CRI6; by sequence model)
- Helicobacter pylori (strain J99 / ATCC 700824) (Campylobacter pylori J99): ispE, 4-diphosphocytidyl-2-C-methyl-D-erythritol kinase (Q9ZJH3; by sequence model)
- Heliobacterium modesticaldum (strain ATCC 51547 / Ice1): ispE, 4-diphosphocytidyl-2-C-methyl-D-erythritol kinase (B0TB90; by sequence model)
- Herminiimonas arsenicoxydans: ispE, 4-diphosphocytidyl-2-C-methyl-D-erythritol kinase (A4G919; by sequence model)
- Histophilus somni (strain 129Pt) (Haemophilus somnus): ispE, 4-diphosphocytidyl-2-C-methyl-D-erythritol kinase (Q0I368; by sequence model)
- Histophilus somni (strain 2336) (Haemophilus somnus): ispE, 4-diphosphocytidyl-2-C-methyl-D-erythritol kinase (B0UUJ6; by sequence model)
- Hydrogenobaculum sp. (strain Y04AAS1): ispE, 4-diphosphocytidyl-2-C-methyl-D-erythritol kinase (B4U5Q9; by sequence model)
- Hyphomonas neptunium (strain ATCC 15444): ispE, 4-diphosphocytidyl-2-C-methyl-D-erythritol kinase (Q0C4D8; by sequence model)
- Idiomarina loihiensis (strain ATCC BAA-735 / DSM 15497 / L2-TR): ispE, 4-diphosphocytidyl-2-C-methyl-D-erythritol kinase (Q5QV06; by sequence model)
- Jannaschia sp. (strain CCS1): ispE, 4-diphosphocytidyl-2-C-methyl-D-erythritol kinase (Q28V59; by sequence model)
- Janthinobacterium sp. (strain Marseille) (Minibacterium massiliensis): ispE, 4-diphosphocytidyl-2-C-methyl-D-erythritol kinase (A6T2S0; by sequence model)
- Kineococcus radiotolerans (strain ATCC BAA-149 / DSM 14245 / SRS30216): ispE, 4-diphosphocytidyl-2-C-methyl-D-erythritol kinase (A6W6U5; by sequence model)
- Klebsiella pneumoniae subsp. pneumoniae (strain ATCC 700721 / MGH 78578): ispE, 4-diphosphocytidyl-2-C-methyl-D-erythritol kinase (A6TAP2; by sequence model)
- Klebsiella variicola (strain 342) (Klebsiella pneumoniae): ispE, 4-diphosphocytidyl-2-C-methyl-D-erythritol kinase (B5XW48; by sequence model)
- Lachnoclostridium phytofermentans (strain ATCC 700394 / DSM 18823 / ISDg) (Clostridium phytofermentans): ispE, 4-diphosphocytidyl-2-C-methyl-D-erythritol kinase (A9KKE9; by sequence model)
- Lachnospira eligens (strain ATCC 27750 / DSM 3376 / VPI C15-48 / C15-B4) (Eubacterium eligens): ispE, 4-diphosphocytidyl-2-C-methyl-D-erythritol kinase (C4Z205; by sequence model)
- Lactiplantibacillus plantarum (strain ATCC BAA-793 / NCIMB 8826 / WCFS1) (Lactobacillus plantarum): ispE, 4-diphosphocytidyl-2-C-methyl-D-erythritol kinase (Q88Z91; by sequence model)
- Latilactobacillus sakei subsp. sakei (strain 23K) (Lactobacillus sakei subsp. sakei): ispE, 4-diphosphocytidyl-2-C-methyl-D-erythritol kinase (Q38V25; by sequence model)
- Lawsonia intracellularis (strain PHE/MN1-00): ispE, 4-diphosphocytidyl-2-C-methyl-D-erythritol kinase (Q1MQD8; by sequence model)
- Leifsonia xyli subsp. xyli (strain CTCB07): ispE, 4-diphosphocytidyl-2-C-methyl-D-erythritol kinase (Q6ADP2; by sequence model)
- Leptospira biflexa serovar Patoc (strain Patoc 1 / ATCC 23582 / Paris): ispE, 4-diphosphocytidyl-2-C-methyl-D-erythritol kinase (B0SKG9; by sequence model)
- Leptospira biflexa serovar Patoc (strain Patoc 1 / Ames): ispE, 4-diphosphocytidyl-2-C-methyl-D-erythritol kinase (B0SA95; by sequence model)
- Leptospira interrogans serogroup Icterohaemorrhagiae serovar Lai (strain 56601): ispE, 4-diphosphocytidyl-2-C-methyl-D-erythritol kinase (Q8EZM8; by sequence model)
- Leptospira interrogans serogroup Icterohaemorrhagiae serovar copenhageni (strain Fiocruz L1-130): ispE, 4-diphosphocytidyl-2-C-methyl-D-erythritol kinase (Q72V75; by sequence model)
- Levilactobacillus brevis (strain ATCC 367 / BCRC 12310 / CIP 105137 / JCM 1170 / LMG 11437 / NCIMB 947 / NCTC 947) (Lactobacillus brevis): ispE, 4-diphosphocytidyl-2-C-methyl-D-erythritol kinase (Q03T54; by sequence model)
- Ligilactobacillus salivarius (strain UCC118) (Lactobacillus salivarius): ispE, 4-diphosphocytidyl-2-C-methyl-D-erythritol kinase (Q1WV68; by sequence model)
- Limosilactobacillus fermentum (strain NBRC 3956 / LMG 18251) (Lactobacillus fermentum): ispE, 4-diphosphocytidyl-2-C-methyl-D-erythritol kinase (B2GFD7; by sequence model)
- Limosilactobacillus reuteri (strain DSM 20016) (Lactobacillus reuteri): ispE, 4-diphosphocytidyl-2-C-methyl-D-erythritol kinase (A5VI11; by sequence model)
- Limosilactobacillus reuteri subsp. reuteri (strain JCM 1112) (Lactobacillus reuteri): ispE, 4-diphosphocytidyl-2-C-methyl-D-erythritol kinase (B2G5J0; by sequence model)
- Listeria innocua serovar 6a (strain ATCC BAA-680 / CLIP 11262): ispE, 4-diphosphocytidyl-2-C-methyl-D-erythritol kinase (Q92F77; by sequence model)
- Listeria monocytogenes serotype 4a (strain HCC23): ispE, 4-diphosphocytidyl-2-C-methyl-D-erythritol kinase (B8DGN5; by sequence model)
- Listeria monocytogenes serotype 4b (strain CLIP80459): ispE, 4-diphosphocytidyl-2-C-methyl-D-erythritol kinase (C1KYC3; by sequence model)
- Listeria monocytogenes serotype 4b (strain F2365): ispE, 4-diphosphocytidyl-2-C-methyl-D-erythritol kinase (Q724M3; by sequence model)
- Listeria monocytogenes serovar 1/2a (strain ATCC BAA-679 / EGD-e): ispE, 4-diphosphocytidyl-2-C-methyl-D-erythritol kinase (Q8YAE1; by sequence model)
- Listeria welshimeri serovar 6b (strain ATCC 35897 / DSM 20650 / CCUG 15529 / CIP 8149 / NCTC 11857 / SLCC 5334 / V8): ispE, 4-diphosphocytidyl-2-C-methyl-D-erythritol kinase (A0AEZ5; by sequence model)
- Macrococcoides caseolyticum (strain JCSC5402) (Macrococcus caseolyticus): ispE, 4-diphosphocytidyl-2-C-methyl-D-erythritol kinase (B9E8V7; by sequence model)
- Magnetococcus marinus (strain ATCC BAA-1437 / JCM 17883 / MC-1): ispE, 4-diphosphocytidyl-2-C-methyl-D-erythritol kinase (A0L5U5; by sequence model)
- Mannheimia succiniciproducens (strain KCTC 0769BP / MBEL55E): ispE, 4-diphosphocytidyl-2-C-methyl-D-erythritol kinase (Q65SB8; by sequence model)
- Marinobacter nauticus (strain ATCC 700491 / DSM 11845 / VT8) (Marinobacter aquaeolei): ispE, 4-diphosphocytidyl-2-C-methyl-D-erythritol kinase (A1U371; by sequence model)
- Marinomonas sp. (strain MWYL1): ispE, 4-diphosphocytidyl-2-C-methyl-D-erythritol kinase (A6W1C6; by sequence model)
- Mentha piperita (Peppermint) (Mentha aquatica x Mentha spicata): ISPE, 4-diphosphocytidyl-2-C-methyl-D-erythritol kinase, chloroplastic (P56848)
- Mesorhizobium japonicum (strain LMG 29417 / CECT 9101 / MAFF 303099) (Mesorhizobium loti (strain MAFF 303099)): ispE, 4-diphosphocytidyl-2-C-methyl-D-erythritol kinase (Q986C6; by sequence model)
- Methylacidiphilum infernorum (isolate V4) (Methylokorus infernorum (strain V4)): ispE, 4-diphosphocytidyl-2-C-methyl-D-erythritol kinase (B3DVI7; by sequence model)
- Methylibium petroleiphilum (strain ATCC BAA-1232 / LMG 22953 / PM1): ispE, 4-diphosphocytidyl-2-C-methyl-D-erythritol kinase (A2SKU4; by sequence model)
- Methylobacillus flagellatus (strain ATCC 51484 / DSM 6875 / VKM B-1610 / KT): ispE, 4-diphosphocytidyl-2-C-methyl-D-erythritol kinase (Q1H3J0; by sequence model)
- Methylobacterium radiotolerans (strain ATCC 27329 / DSM 1819 / JCM 2831 / NBRC 15690 / NCIMB 10815 / 0-1): ispE, 4-diphosphocytidyl-2-C-methyl-D-erythritol kinase (B1LYB4; by sequence model)
- Methylococcus capsulatus (strain ATCC 33009 / NCIMB 11132 / Bath): ispE, 4-diphosphocytidyl-2-C-methyl-D-erythritol kinase (Q60A17; by sequence model)
- Methylorubrum extorquens (strain CM4 / NCIMB 13688) (Methylobacterium extorquens): ispE, 4-diphosphocytidyl-2-C-methyl-D-erythritol kinase (B7KUL9; by sequence model)
- Methylorubrum extorquens (strain PA1) (Methylobacterium extorquens): ispE, 4-diphosphocytidyl-2-C-methyl-D-erythritol kinase (A9VX42; by sequence model)
- Methylorubrum populi (strain ATCC BAA-705 / NCIMB 13946 / BJ001) (Methylobacterium populi): ispE, 4-diphosphocytidyl-2-C-methyl-D-erythritol kinase (B1ZIP6; by sequence model)
- Microcystis aeruginosa (strain NIES-843 / IAM M-2473): ispE, 4-diphosphocytidyl-2-C-methyl-D-erythritol kinase (B0JNB0; by sequence model)
- Moorella thermoacetica (strain ATCC 39073 / JCM 9320): ispE, 4-diphosphocytidyl-2-C-methyl-D-erythritol kinase (Q2RMC8; by sequence model)
- Mycobacterium avium (strain 104): ispE, 4-diphosphocytidyl-2-C-methyl-D-erythritol kinase (A0QBW1; by sequence model)
- Mycobacterium bovis (strain ATCC BAA-935 / AF2122/97): ispE, 4-diphosphocytidyl-2-C-methyl-D-erythritol kinase (P65179; by sequence model)
- Mycobacterium bovis (strain BCG / Pasteur 1173P2): ispE, 4-diphosphocytidyl-2-C-methyl-D-erythritol kinase (A1KHE9; by sequence model)
- Mycobacterium bovis (strain BCG / Tokyo 172 / ATCC 35737 / TMC 1019): ispE, 4-diphosphocytidyl-2-C-methyl-D-erythritol kinase (C1AM02; by sequence model)
- Mycobacterium leprae (strain Br4923): ispE, 4-diphosphocytidyl-2-C-methyl-D-erythritol kinase (B8ZU60; by sequence model)
- Mycobacterium leprae (strain TN): ispE, 4-diphosphocytidyl-2-C-methyl-D-erythritol kinase (Q9CD51; by sequence model)
- Mycobacterium marinum (strain ATCC BAA-535 / M): ispE, 4-diphosphocytidyl-2-C-methyl-D-erythritol kinase (B2HDJ9; by sequence model)
- Mycobacterium tuberculosis (strain ATCC 25177 / H37Ra): ispE, 4-diphosphocytidyl-2-C-methyl-D-erythritol kinase (A5U154; by sequence model)
- Mycobacterium tuberculosis (strain ATCC 25618 / H37Rv): ispE, 4-diphosphocytidyl-2-C-methyl-D-erythritol kinase (P9WKG7; by sequence model)
- Mycobacterium tuberculosis (strain CDC 1551 / Oshkosh): ispE, 4-diphosphocytidyl-2-C-methyl-D-erythritol kinase (P9WKG6; by sequence model)
- Mycobacterium ulcerans (strain Agy99): ispE, 4-diphosphocytidyl-2-C-methyl-D-erythritol kinase (A0PW69; by sequence model)
- Mycolicibacterium gilvum (strain PYR-GCK) (Mycobacterium gilvum (strain PYR-GCK)): ispE, 4-diphosphocytidyl-2-C-methyl-D-erythritol kinase (A4T6N7; by sequence model)
- Mycolicibacterium paratuberculosis (strain ATCC BAA-968 / K-10) (Mycobacterium paratuberculosis): ispE, 4-diphosphocytidyl-2-C-methyl-D-erythritol kinase (Q741W1; by sequence model)
- Mycolicibacterium smegmatis (strain ATCC 700084 / mc(2)155) (Mycobacterium smegmatis): ispE, 4-diphosphocytidyl-2-C-methyl-D-erythritol kinase (A0R3D7; by sequence model)
- Mycolicibacterium vanbaalenii (strain DSM 7251 / JCM 13017 / BCRC 16820 / KCTC 9966 / NRRL B-24157 / PYR-1) (Mycobacterium vanbaalenii): ispE, 4-diphosphocytidyl-2-C-methyl-D-erythritol kinase (A1TEH2; by sequence model)
- Neisseria gonorrhoeae (strain ATCC 700825 / FA 1090): ispE, 4-diphosphocytidyl-2-C-methyl-D-erythritol kinase (Q5F9F6; by sequence model)
- Neisseria gonorrhoeae (strain NCCP11945): ispE, 4-diphosphocytidyl-2-C-methyl-D-erythritol kinase (B4RKF0; by sequence model)
- Neisseria meningitidis serogroup A / serotype 4A (strain DSM 15465 / Z2491): ispE, 4-diphosphocytidyl-2-C-methyl-D-erythritol kinase (Q9JUX8; by sequence model)
- Neisseria meningitidis serogroup B (strain ATCC BAA-335 / MC58): ispE, 4-diphosphocytidyl-2-C-methyl-D-erythritol kinase (Q9JZW4; by sequence model)
- Neisseria meningitidis serogroup C (strain 053442): ispE, 4-diphosphocytidyl-2-C-methyl-D-erythritol kinase (A9M421; by sequence model)
- Neisseria meningitidis serogroup C / serotype 2a (strain ATCC 700532 / DSM 15464 / FAM18): ispE, 4-diphosphocytidyl-2-C-methyl-D-erythritol kinase (A1KTB5; by sequence model)
- Nitratidesulfovibrio vulgaris (strain ATCC 29579 / DSM 644 / CCUG 34227 / NCIMB 8303 / VKM B-1760 / Hildenborough) (Desulfovibrio vulgaris): ispE, 4-diphosphocytidyl-2-C-methyl-D-erythritol kinase (Q72BQ8; by sequence model)
- Nitratidesulfovibrio vulgaris (strain DP4) (Desulfovibrio vulgaris): ispE, 4-diphosphocytidyl-2-C-methyl-D-erythritol kinase (A1VDQ8; by sequence model)
- Nitrobacter hamburgensis (strain DSM 10229 / NCIMB 13809 / X14): ispE, 4-diphosphocytidyl-2-C-methyl-D-erythritol kinase (Q1QIJ6; by sequence model)
- Nitrobacter winogradskyi (strain ATCC 25391 / DSM 10237 / CIP 104748 / NCIMB 11846 / Nb-255): ispE, 4-diphosphocytidyl-2-C-methyl-D-erythritol kinase (Q3SPE5; by sequence model)
- Nitrosococcus oceani (strain ATCC 19707 / BCRC 17464 / JCM 30415 / NCIMB 11848 / C-107): ispE, 4-diphosphocytidyl-2-C-methyl-D-erythritol kinase (Q3JDR0; by sequence model)
- Nitrosomonas europaea (strain ATCC 19718 / CIP 103999 / KCTC 2705 / NBRC 14298): ispE, 4-diphosphocytidyl-2-C-methyl-D-erythritol kinase (Q82TQ3; by sequence model)
- Nitrosomonas eutropha (strain DSM 101675 / C91 / Nm57): ispE, 4-diphosphocytidyl-2-C-methyl-D-erythritol kinase (Q0AGY8; by sequence model)
- Nitrosospira multiformis (strain ATCC 25196 / NCIMB 11849 / C 71): ispE, 4-diphosphocytidyl-2-C-methyl-D-erythritol kinase (Q2YBH5; by sequence model)
- Nocardia farcinica (strain IFM 10152): ispE, 4-diphosphocytidyl-2-C-methyl-D-erythritol kinase (Q5YPY8; by sequence model)
- Nocardioides sp. (strain ATCC BAA-499 / JS614): ispE, 4-diphosphocytidyl-2-C-methyl-D-erythritol kinase (A1SNG8; by sequence model)
- Nostoc punctiforme (strain ATCC 29133 / PCC 73102): ispE, 4-diphosphocytidyl-2-C-methyl-D-erythritol kinase (B2J0A5; by sequence model)
- Nostoc sp. (strain PCC 7120 / SAG 25.82 / UTEX 2576): ispE, 4-diphosphocytidyl-2-C-methyl-D-erythritol kinase (Q8YS61; by sequence model)
- Novosphingobium aromaticivorans (strain ATCC 700278 / DSM 12444 / CCUG 56034 / CIP 105152 / NBRC 16084 / F199): ispE, 4-diphosphocytidyl-2-C-methyl-D-erythritol kinase (Q2G7F1; by sequence model)
- Oceanobacillus iheyensis (strain DSM 14371 / CIP 107618 / JCM 11309 / KCTC 3954 / HTE831): ispE, 4-diphosphocytidyl-2-C-methyl-D-erythritol kinase (Q8EU37; by sequence model)
- Oleidesulfovibrio alaskensis (strain ATCC BAA-1058 / DSM 17464 / G20) (Desulfovibrio alaskensis): ispE, 4-diphosphocytidyl-2-C-methyl-D-erythritol kinase (Q30ZH4; by sequence model)
- Oryza sativa subsp. japonica (Rice): ISPE, 4-diphosphocytidyl-2-C-methyl-D-erythritol kinase, chloroplastic (Q8S2G0)
- Paenarthrobacter aurescens (strain TC1): ispE, 4-diphosphocytidyl-2-C-methyl-D-erythritol kinase (A1R4F8; by sequence model)
- Parabacteroides distasonis (strain ATCC 8503 / DSM 20701 / CIP 104284 / JCM 5825 / NCTC 11152): ispE, 4-diphosphocytidyl-2-C-methyl-D-erythritol kinase (A6L9X1; by sequence model)
- Paraburkholderia phymatum (strain DSM 17167 / CIP 108236 / LMG 21445 / STM815) (Burkholderia phymatum): ispE, 4-diphosphocytidyl-2-C-methyl-D-erythritol kinase (B2JCP0; by sequence model)
- Paraburkholderia phytofirmans (strain DSM 17436 / LMG 22146 / PsJN) (Burkholderia phytofirmans): ispE, 4-diphosphocytidyl-2-C-methyl-D-erythritol kinase (B2SXG6; by sequence model)
- Paraburkholderia xenovorans (strain LB400): ispE, 4-diphosphocytidyl-2-C-methyl-D-erythritol kinase (Q145X1; by sequence model)
- Paracidovorax citrulli (strain AAC00-1) (Acidovorax citrulli): ispE, 4-diphosphocytidyl-2-C-methyl-D-erythritol kinase (A1TT72; by sequence model)
- Paracoccus denitrificans (strain Pd 1222): ispE, 4-diphosphocytidyl-2-C-methyl-D-erythritol kinase (A1AZ43; by sequence model)
- Paramagnetospirillum magneticum (strain ATCC 700264 / AMB-1) (Magnetospirillum magneticum): ispE, 4-diphosphocytidyl-2-C-methyl-D-erythritol kinase (Q2VYT6; by sequence model)
- Parasynechococcus marenigrum (strain WH8102): ispE, 4-diphosphocytidyl-2-C-methyl-D-erythritol kinase (Q7U7D2; by sequence model)
- Parvibaculum lavamentivorans (strain DS-1 / DSM 13023 / NCIMB 13966): ispE, 4-diphosphocytidyl-2-C-methyl-D-erythritol kinase (A7HR11; by sequence model)
- Pasteurella multocida (strain Pm70): ispE, 4-diphosphocytidyl-2-C-methyl-D-erythritol kinase (P57833; by sequence model)
- Pectobacterium atrosepticum (strain SCRI 1043 / ATCC BAA-672) (Erwinia carotovora subsp. atroseptica): ispE, 4-diphosphocytidyl-2-C-methyl-D-erythritol kinase (Q6D554; by sequence model)
- Pectobacterium carotovorum subsp. carotovorum (strain PC1): ispE, 4-diphosphocytidyl-2-C-methyl-D-erythritol kinase (C6DHY4; by sequence model)
- Pediococcus pentosaceus (strain ATCC 25745 / CCUG 21536 / LMG 10740 / 183-1w): ispE, 4-diphosphocytidyl-2-C-methyl-D-erythritol kinase (Q03HF4; by sequence model)
- Pelagibacter ubique (strain HTCC1062): ispE, 4-diphosphocytidyl-2-C-methyl-D-erythritol kinase (Q4FPG0; by sequence model)
- Pelobacter propionicus (strain DSM 2379 / NBRC 103807 / OttBd1): ispE, 4-diphosphocytidyl-2-C-methyl-D-erythritol kinase (A1ALZ9; by sequence model)
- Pelodictyon phaeoclathratiforme (strain DSM 5477 / BU-1): ispE, 4-diphosphocytidyl-2-C-methyl-D-erythritol kinase (B4SG33; by sequence model)
- Pelotomaculum thermopropionicum (strain DSM 13744 / JCM 10971 / SI): ispE, 4-diphosphocytidyl-2-C-methyl-D-erythritol kinase (A5D654; by sequence model)
- Persephonella marina (strain DSM 14350 / EX-H1): ispE, 4-diphosphocytidyl-2-C-methyl-D-erythritol kinase (C0QQW3; by sequence model)
- Petrotoga mobilis (strain DSM 10674 / SJ95): ispE, 4-diphosphocytidyl-2-C-methyl-D-erythritol kinase (A9BFC2; by sequence model)
- Phocaeicola vulgatus (strain ATCC 8482 / DSM 1447 / JCM 5826 / CCUG 4940 / NBRC 14291 / NCTC 11154) (Bacteroides vulgatus): ispE, 4-diphosphocytidyl-2-C-methyl-D-erythritol kinase (A6L5X6; by sequence model)
- Photobacterium profundum (strain SS9): ispE, 4-diphosphocytidyl-2-C-methyl-D-erythritol kinase (Q6LNB1; by sequence model)
- Photorhabdus laumondii subsp. laumondii (strain DSM 15139 / CIP 105565 / TT01) (Photorhabdus luminescens subsp. laumondii): ispE, 4-diphosphocytidyl-2-C-methyl-D-erythritol kinase (Q7N589; by sequence model)
- Picosynechococcus sp. (strain ATCC 27264 / PCC 7002 / PR-6) (Agmenellum quadruplicatum): ispE, 4-diphosphocytidyl-2-C-methyl-D-erythritol kinase (B1XK39; by sequence model)
- Polaromonas naphthalenivorans (strain CJ2): ispE, 4-diphosphocytidyl-2-C-methyl-D-erythritol kinase (A1VKN9; by sequence model)
- Polaromonas sp. (strain JS666 / ATCC BAA-500): ispE, 4-diphosphocytidyl-2-C-methyl-D-erythritol kinase (Q12DZ8; by sequence model)
- Polynucleobacter asymbioticus (strain DSM 18221 / CIP 109841 / QLW-P1DMWA-1) (Polynucleobacter necessarius subsp. asymbioticus): ispE, 4-diphosphocytidyl-2-C-methyl-D-erythritol kinase (A4T067; by sequence model)
- Polynucleobacter necessarius subsp. necessarius (strain STIR1): ispE, 4-diphosphocytidyl-2-C-methyl-D-erythritol kinase (B1XS63; by sequence model)
- Porphyromonas gingivalis (strain ATCC 33277 / DSM 20709 / CIP 103683 / JCM 12257 / NCTC 11834 / 2561): ispE, 4-diphosphocytidyl-2-C-methyl-D-erythritol kinase (B2RJI6; by sequence model)
- Porphyromonas gingivalis (strain ATCC BAA-308 / W83): ispE, 4-diphosphocytidyl-2-C-methyl-D-erythritol kinase (Q7MVU8; by sequence model)
- Prochlorococcus marinus (strain AS9601): ispE, 4-diphosphocytidyl-2-C-methyl-D-erythritol kinase (A2BR01; by sequence model)
- Prochlorococcus marinus (strain MIT 9215): ispE, 4-diphosphocytidyl-2-C-methyl-D-erythritol kinase (A8G4P2; by sequence model)
- Prochlorococcus marinus (strain MIT 9301): ispE, 4-diphosphocytidyl-2-C-methyl-D-erythritol kinase (A3PCS4; by sequence model)
- Prochlorococcus marinus (strain MIT 9303): ispE, 4-diphosphocytidyl-2-C-methyl-D-erythritol kinase (A2CA52; by sequence model)
- Prochlorococcus marinus (strain MIT 9312): ispE, 4-diphosphocytidyl-2-C-methyl-D-erythritol kinase (Q31B18; by sequence model)
- Prochlorococcus marinus (strain MIT 9313): ispE, 4-diphosphocytidyl-2-C-methyl-D-erythritol kinase (Q7V7W1; by sequence model)
- Prochlorococcus marinus (strain MIT 9515): ispE, 4-diphosphocytidyl-2-C-methyl-D-erythritol kinase (A2BWR1; by sequence model)
- Prochlorococcus marinus (strain NATL1A): ispE, 4-diphosphocytidyl-2-C-methyl-D-erythritol kinase (A2C1Z6; by sequence model)
- Prochlorococcus marinus (strain NATL2A): ispE, 4-diphosphocytidyl-2-C-methyl-D-erythritol kinase (Q46L57; by sequence model)
- Prochlorococcus marinus (strain SARG / CCMP1375 / SS120): ispE, 4-diphosphocytidyl-2-C-methyl-D-erythritol kinase (Q7VCH6; by sequence model)
- Prochlorococcus marinus subsp. pastoris (strain CCMP1986 / NIES-2087 / MED4): ispE, 4-diphosphocytidyl-2-C-methyl-D-erythritol kinase (Q7V1E2; by sequence model)
